# LTB4R
Organism: Homo sapiens
Identifier: Q15722
Protein name: Leukotriene B4 receptor 1

Regulation collected from pathway and interaction resources:
- GRK6 (G protein-coupled receptor kinase 6) inhibits LTB4R [HPRD, HPRD-phos, PhosphoNetworks, PhosphoPoint, PhosphoSite, SIGNOR, iPTMnet, phosphoELM; PMID 12077128, 20058876, 22707565, 30131369]
- LTA4H complex acts on LTB4R [CellChatDB, CellPhoneDB; PMID 33753496]
- PTGR1 complex acts on LTB4R [CellChatDB, CellPhoneDB; PMID 33037399]
- Signalling regulators without a cited paper, each activates LTB4R: LBP [Wang]
- NFE2L2 (Nuclear factor erythroid 2-related factor 2) represses transcription of LTB4R [NTNU.Curated; PMID 22911891]
- 5280745 acts on LTB4R [Guide2Pharma; PMID 9177352]
- 5283156 acts on LTB4R [Guide2Pharma; PMID 9177352]
- Phosphorylation at Thr308 by GRK6 [HPRD, KEA, PhosphoSite, SIGNOR, phosphoELM; PMID 12077128, 20058876]
- Binding partners, no direction known: LTB4R [BioGRID, HINT, Lit-BM-17; PMID 18490452, 12787680, 15358776, 17139258]

Intercellular roles and location: cell surface, extracellular, plasma membrane, plasma membrane transmembrane, receptor, transmembrane